Berzins2022 - Crypthecodinium cohnii medium scale model (BioModels MODEL2112300001): Cyanoamino acid metabolism
Organism: Crypthecodinium cohnii
1 reaction.

- H2O + Glycine + 5,10-Methylenetetrahydrofolate <=> L-Serine + Tetrahydrofolate in the cytoplasm. 5,10-Methylenetetrahydrofolate:glycine hydroxymethyltransferase (EC 2.1.2.1), no gene assigned. Rhea 15484; KEGG R00945. Included by getKEGGModelForOrganism (using HMMs)